OapR - Alcaligenaceae
Alcaligenaceae, RegPrecise 3

Biological process: Gamma-aminobutyrate utilization
Regulator family: GntR/MocR
Regulator type: Transcription factor
Genomes: Bordetella bronchiseptica RB50 (2 genes); Bordetella petrii DSM 12804 (2 genes); Bordetella avium 197N (2 genes)
Most common sites: TTCTGTACAGTT-(11)-AACTACACAGTT-(15)-GATTGTATATTT, ATCAATACAGTA-(11)-ACCTGTACAGTT-(15)-GATTGTATATTT, ATCTGTACAGTT-(11)-ACCAATACAGCT-(15)-GATTGTATATTT

Regulated gene orthologs, most conserved first:
- oapT (Omega-amino acid--pyruvate aminotransferase (EC 2.6.1.18), PLP dependent): 3 of 3 genomes (BB0869, Bpet4037, BAV0504)
- oapD (Predicted NAD-dependent succinate-semialdehyde dehydrogenase (EC 1.2.1.16)): 3 of 3 genomes (BB0868, Bpet4038, BAV0503)
